Target: APBB1
Organism: Homo sapiens
Identifier: O00213
Protein name: Amyloid beta precursor protein binding family B member 1

Regulation collected from pathway and interaction resources:
1. ABL1 (Tyrosine-protein kinase ABL1) activates APBB1 [HPRD, PhosphoPoint, REACH, SIGNOR, SPIKE, Sparser, dbPTM, iPTMnet, phosphoELM; PMID 11279131, 15031292, 20110615, 22506131, 26255939, 20841568, 18922798]
2. ATM (Serine-protein kinase ATM) acts on APBB1 [PhosphoSite; PMID 25397632, 27176072]
3. EGFR (Epidermal growth factor receptor) acts on APBB1 [DOMINO, PhosphoPoint, SPIKE; PMID 16273093]
4. ERBB2 (Receptor tyrosine-protein kinase erbB-2) acts on APBB1 [DOMINO, PhosphoPoint, SPIKE; PMID 16273093]
5. GSK3B (Glycogen synthase kinase-3 beta) activates APBB1 [PhosphoSite, REACH, RLIMS-P, SIGNOR, Sparser; PMID 28963516]
6. MAPK1 (Mitogen-activated protein kinase 1) activates APBB1 [PhosphoNetworks, PhosphoSite, SIGNOR, Wang, iPTMnet, phosphoELM; PMID 14697653]
7. MAPK3 (Mitogen-activated protein kinase 3) acts on APBB1 [SIGNOR, iPTMnet; PMID 14697653]
8. SGK1 (Serine/threonine-protein kinase Sgk1) inhibits APBB1 [PhosphoSite, REACH, RLIMS-P, SIGNOR, Sparser, iPTMnet; PMID 26188042]
9. Signalling regulators without a cited paper, each acts on APBB1: ATR [PhosphoSite]
10. Signalling regulators without a cited paper, each activates APBB1: CDK5, MAPK8 [PhosphoNetworks, Wang]
11. Signalling regulators without a cited paper, each inhibits APBB1: RASD1 [Wang]
12. PURA (Transcriptional activator protein Pur-alpha) induces transcription of APBB1 [ExTRI, NTNU.Curated; PMID 9359867]
13. SP1 (Transcription factor Sp1) induces transcription of APBB1 [ExTRI, NTNU.Curated, RegNetwork, TRED, DoRothEA confidence D; PMID 20091743]
14. YY1 (Transcriptional repressor protein YY1) induces transcription of APBB1 [ExTRI, NTNU.Curated; PMID 9359867]
15. Small molecules without a cited paper, each acts on APBB1: 119182 [CancerDrugsDB]
16. Phosphorylation at Ser175 by MAPK1 [KEA, PhosphoNetworks, PhosphoSite, SIGNOR, phosphoELM; PMID 14697653]; MAPK3 [SIGNOR; PMID 14697653]
17. Phosphorylation at Ser228 by ATR [PhosphoSite]; ATM [PhosphoSite]
18. Phosphorylation at Ser287 by MAPK1 [KEA, PhosphoNetworks, PhosphoSite, SIGNOR, phosphoELM; PMID 14697653]; MAPK3 [SIGNOR; PMID 14697653]
19. Phosphorylation at Ser347 by MAPK1 [KEA, PhosphoNetworks, PhosphoSite, SIGNOR, phosphoELM; PMID 14697653]; MAPK3 [SIGNOR; PMID 14697653]
20. Phosphorylation at Tyr547 by ABL1 [KEA, REACH, SIGNOR, Sparser, dbPTM; PMID 15031292, 20110615, 22506131, 26255939, 18922798]
21. Phosphorylation at Thr579 by GSK3B [PhosphoSite, REACH, RLIMS-P, SIGNOR, Sparser; PMID 28963516]
22. Phosphorylation at Ser610 by SGK1 [PhosphoSite, REACH, RLIMS-P, SIGNOR, Sparser; PMID 26188042]
23. Phosphorylation at Thr709 by MAPK1 [KEA, PhosphoSite, SIGNOR, phosphoELM; PMID 14697653]; MAPK3 [SIGNOR; PMID 14697653]
24. Binding partners, no direction known: APBB1 [HINT, HPRD; PMID 17686488, 18550529, 18833287, 24284412, 28553201, 9407065]; APLP1 [HINT, HPRD, SPIKE; PMID 10081969, 33961781, 8894693, 16713569]; APLP2 [HINT, HPRD, Lit-BM-17, SPIKE; PMID 10081969, 33961781, 9461550, 8894693, 8855266, 17145710]; ATXN1 [HPRD, SPIKE; PMID 16713569]; CLSTN1 [HPRD, SPIKE; PMID 15037614, 17332754, 16713569]; ENAH [AlzPathway, HINT, HPRD, Lit-BM-17; PMID 10799711, 12927332, 16055720, 17686488, 9407065]; EVL [HINT, HPRD, SPIKE; PMID 10945997, 16055720, 16713569]; FASLG [HPRD, SPIKE; PMID 11741599, 16713569]; KAT5 [BioGRID, HINT, HPRD, HuRI, Lit-BM-17, SPIKE; PMID 25342469, 14699153, 15044485, 16223726, 11441186, 15331662, 17368826, 16713569]; LRP1 [ELM, HINT, HPRD, IntAct, LMPID, Lit-BM-17, SPIKE; PMID 11729193, 15115822, 16382151, 21968187, 24284412, 9837937, 16713569]; PRNP [HPRD, SPIKE; PMID 15146195, 16713569]; PRNP [HPRD, SPIKE; PMID 15146195, 16713569]; TFCP2 [HPRD, Lit-BM-17, SPIKE; PMID 9685356, 16713569]

Intercellular roles and location: intracellular, plasma membrane
NetPath pathways: Notch